Mouse Gba PMID:22665763
Organism: Mus musculus
Type: Gene Ontology causal activity model

Activities:
1. activity of Gba1 [mutant phenotype: PMID 22665763]
   is causally upstream of or within step 2 (T-helper 2 cell cytokine production) [mutant phenotype: PMID 22665763]

2. T-helper 2 cell cytokine production
   part of: immune response [PMID 22665763]

3. activity of Gba1 [mutant phenotype: PMID 22665763]
   is causally upstream of or within step 4 (T-helper 1 cell cytokine production) [mutant phenotype: PMID 22665763]

4. T-helper 1 cell cytokine production
   part of: immune response [PMID 22665763]

5. activity of Gba1 [mutant phenotype: PMID 22665763]
   is causally upstream of or within step 6 (T cell differentiation in thymus) [mutant phenotype: PMID 22665763] (impaired egress of mature thymocytes)

6. T cell differentiation in thymus
   part of: thymus development [PMID 22665763]

7. activity of Gba1 [mutant phenotype: PMID 22665763]
   is causally upstream of or within antigen processing and presentation [mutant phenotype: PMID 22665763]

8. activity of Gba1 [mutant phenotype: PMID 22665763]
   is causally upstream of or within lymphocyte migration [mutant phenotype: PMID 22665763] (aberrant B-cell recruit- ment)

9. activity of Gba1 [mutant phenotype: PMID 22665763]
   is causally upstream of or within step 10 (cell maturation) [mutant phenotype: PMID 22665763] (GBA gene is deleted conditionally in hematopoietic stem cells (HSCs))

10. cell maturation
   input: T cell [PMID 22665763]
   part of: thymus development [PMID 22665763]

11. activity of Gba1 [mutant phenotype: PMID 22665763]
   is causally upstream of or within, positive effect (+) hematopoietic stem cell proliferation [mutant phenotype: PMID 22665763] (proliferation of GCase-deﬁcient HSCs was inhibited signiﬁcantly by both GL1 and Lyso-GL1)

Gene products: Gba1